Relations of Homo sapiens TMED7-TICAM2 in Comparative Toxicogenomics Database, through Pathway Commons
Pathway Commons computed the links between genes from records about chemicals. Many just mean that two genes share a chemical or a treatment in the cited papers.

TMED7-TICAM2 has its expression controlled by TGFB1 [PMID 30165855].
TMED7-TICAM2 has its state changed by OGA.
TMED7-TICAM2 is affected by (+)-catechin [PMID 24763279]; 17beta-estradiol [PMID 30165855]; Bisphenol B [PMID 34186270]; acrylamide [PMID 32763439]; aflatoxin B1 [PMID 27153756]; benzo[a]pyrene [PMID 27901495]; cisplatin [PMID 27392435]; cyclosporin A [PMID 27989131]; doxorubicin [PMID 29803840]; entinostat [PMID 26272509]; enzyme inhibitor [PMID 23301498]; ivermectin [PMID 32959892]; methylmercury chloride [PMID 28001369]; p-chloromercuribenzoic acid [PMID 26272509]; sodium arsenite [PMID 28595984, 34032870]; urethane [PMID 28818685]; valproic acid [PMID 28001369].